Organism: Prochlorococcus marinus (strain MIT 9313)

Sub-pathway: (S)-tetrahydrodipicolinate from L-aspartate
Step 3 of 4: 4-hydroxy-tetrahydrodipicolinate synthase, gene dapA (PMT_0065), UniProt Q7V990, EC 4.3.3.7
  L-aspartate 4-semialdehyde + pyruvate = (2S,4S)-4-hydroxy-2,3,4,5-tetrahydrodipicolinate + H2O + H(+) [RHEA:34171]
  Location: Cytoplasm
  Evidence for the pathway: by sequence model
Step 4 of 4: 4-hydroxy-tetrahydrodipicolinate reductase, gene dapB (PMT_0814), UniProt Q7V7D4, EC 1.17.1.8
  (S)-2,3,4,5-tetrahydrodipicolinate + NAD(+) + H2O = (2S,4S)-4-hydroxy-2,3,4,5-tetrahydrodipicolinate + NADH + H(+) [RHEA:35323]
  (S)-2,3,4,5-tetrahydrodipicolinate + NADP(+) + H2O = (2S,4S)-4-hydroxy-2,3,4,5-tetrahydrodipicolinate + NADPH + H(+) [RHEA:35331]
  Location: Cytoplasm
  Function: Catalyzes the conversion of 4-hydroxy-tetrahydrodipicolinate (HTPA) to tetrahydrodipicolinate.
  Evidence for the pathway: by sequence model

Sub-pathway: LL-2,6-diaminopimelate from (S)-tetrahydrodipicolinate (aminotransferase route)
Step 1 of 1: LL-diaminopimelate aminotransferase, gene dapL (PMT_1791), UniProt Q7V4Z3, EC 2.6.1.83
  (2S,6S)-2,6-diaminopimelate + 2-oxoglutarate = (S)-2,3,4,5-tetrahydrodipicolinate + L-glutamate + H2O + H(+) [RHEA:23988]
  Cofactors: pyridoxal 5'-phosphate
  Evidence for the pathway: by sequence model

Sub-pathway: DL-2,6-diaminopimelate from LL-2,6-diaminopimelate
Step 1 of 1: Diaminopimelate epimerase, gene dapF (PMT_0716), UniProt Q7V7M5, EC 5.1.1.7
  (2S,6S)-2,6-diaminopimelate = meso-2,6-diaminopimelate [RHEA:15393]
  Location: Cytoplasm
  Evidence for the pathway: by sequence model

Pathway: L-lysine biosynthesis via DAP pathway (amino-acid biosynthesis) in Prochlorococcus marinus (strain MIT 9313).
